histone deacetylase
Rhea reaction RHEA:58196

Enzyme classification: EC 3.5.1.98, histone deacetylase
Equation: N(6)-acetyl-L-lysyl-[histone] + H2O = L-lysyl-[histone] + acetate
Left side:
- N(6)-acetyl-L-lysyl-[histone]: GENERIC:11338; reactive part N(6)-acetyl-L-lysine residue (CHEBI:61930)
- H2O [water]: CHEBI:15377; formula H2O, charge 0; SMILES O
Right side:
- L-lysyl-[histone]: GENERIC:9845; reactive part L-lysine residue (CHEBI:29969)
- acetate: CHEBI:30089; formula C2H3O2, charge -1; SMILES CC(=O)[O-]
Reaction SMILES (left to right): *N[C@@H](CCCCNC(C)=O)C(*)=O.[H]O[H]>>*N[C@@H](CCCC[NH3+])C(*)=O.CC(=O)[O-]
Status: approved, chemically balanced.
Gene Ontology function: GO:0141221 histone deacetylase activity, hydrolytic mechanism
Cross-references: MetaCyc 3.5.1.98-RXN
Specific form of: N(6)-acetyl-L-lysyl-[protein] + H2O = L-lysyl-[protein] + acetate (RHEA:58108)

Enzymes curated in Swiss-Prot (81 proteins, 23 organisms):
- Arabidopsis thaliana (Mouse-ear cress): HDA19, Histone deacetylase 19 (O22446; experimental; PMID:16699543); HDA15, Histone deacetylase 15 (Q8GXJ1; physiological direction left-to-right; experimental; PMID:23548744); HDA9, Histone deacetylase 9 (Q8H0W2); HDA18, Histone deacetylase 18 (Q8LRK8; physiological direction left-to-right; experimental; PMID:23362208); HDA5, Histone deacetylase 5 (Q8RX28; physiological direction left-to-right; experimental; PMID:25922987); HDA2, Histone deacetylase 2 (Q944K3); HDA8, Histone deacetylase 8 (Q94EJ2; physiological direction left-to-right; by similarity); HDA7, Histone deacetylase 7 (Q9FH09); HDA6, Histone deacetylase 6 (Q9FML2; experimental; PMID:21398257); HDA17, Histone deacetylase 17 (Q9LXN8); HDA10, Putative histone deacetylase 10 (Q9M1N8)
- Drosophila melanogaster (Fruit fly): HDAC1, Histone deacetylase HDAC1 (Q94517; experimental; PMID:11571273, PMID:28245922)
- Homo sapiens (Human): HDAC3, Histone deacetylase 3 (O15379; physiological direction left-to-right; experimental; PMID:22230954, PMID:28497810, PMID:23911289); HDAC4, Histone deacetylase 4 (P56524; physiological direction left-to-right; experimental; PMID:10220385, PMID:10523670, PMID:12032081); HDAC1, Histone deacetylase 1 (Q13547; physiological direction left-to-right; experimental; PMID:16762839, PMID:28497810); HDAC7, Histone deacetylase 7 (Q8WUI4; by similarity); HDAC2, Histone deacetylase 2 (Q92769; physiological direction left-to-right; experimental; PMID:28497810); HDAC11, Histone deacetylase 11 (Q96DB2; experimental; PMID:11948178); HDAC8, Histone deacetylase 8 (Q9BY41; physiological direction left-to-right; experimental; PMID:10748112, PMID:10922473, PMID:10926844, PMID:28497810); HDAC9, Histone deacetylase 9 (Q9UKV0; experimental; PMID:11535832); HDAC5, Histone deacetylase 5 (Q9UQL6; physiological direction left-to-right; experimental; PMID:10220385)
- Mus musculus (Mouse): Hdac1, Histone deacetylase 1 (O09106; physiological direction left-to-right; experimental; PMID:10615135, PMID:21960634, PMID:30279482); Hdac3, Histone deacetylase 3 (O88895; physiological direction left-to-right; curator inference; PMID:23911289, PMID:30279482); Hdac2, Histone deacetylase 2 (P70288; physiological direction left-to-right; experimental; PMID:18754010, PMID:30279482); Hdac4, Histone deacetylase 4 (Q6NZM9; physiological direction left-to-right; by similarity); Hdac7, Histone deacetylase 7 (Q8C2B3; experimental; PMID:10984530, PMID:11279209, PMID:10640276); Hdac8, Histone deacetylase 8 (Q8VH37; physiological direction left-to-right; by similarity); Hdac11, Histone deacetylase 11 (Q91WA3); Hdac9, Histone deacetylase 9 (Q99N13); Hdac5, Histone deacetylase 5 (Q9Z2V6; physiological direction left-to-right; experimental; PMID:10984530, PMID:9891014)
- Saccharomyces cerevisiae (strain ATCC 204508 / S288c) (Baker's yeast): RPD3, Histone deacetylase RPD3 (P32561; physiological direction left-to-right; experimental; PMID:12110674); HOS2, Probable histone deacetylase HOS2 (P53096); HDA1, Histone deacetylase HDA1 (P53973); HOS3, Histone deacetylase HOS3 (Q02959; experimental; PMID:10535926); HOS1, Histone deacetylase HOS1 (Q12214)
- Schizosaccharomyces pombe (strain 972 / ATCC 24843) (Fission yeast): phd1, Histone deacetylase phd1 (O13298; physiological direction left-to-right; experimental; PMID:9781677); clr6, Histone deacetylase clr6 (O59702); clr3, Histone deacetylase clr3 (P56523; experimental; PMID:17289569)
- Xenopus laevis (African clawed frog): hdac1-b, Probable histone deacetylase 1-B (O42227; physiological direction left-to-right; experimental; PMID:10454532); hdac8, Histone deacetylase 8 (Q6GPA7; physiological direction left-to-right; by similarity); hdac3, Histone deacetylase 3 (Q6IRL9; physiological direction left-to-right; by similarity); hdac1-a, Probable histone deacetylase 1-A (Q91695; physiological direction left-to-right; by similarity); hdac9, Histone deacetylase 9 (Q9YGY4)
- Bos taurus (Bovine): HDAC8, Histone deacetylase 8 (Q0VCB2; physiological direction left-to-right; by similarity); HDAC1, Histone deacetylase 1 (Q32PJ8; physiological direction left-to-right; by similarity)
- Caenorhabditis briggsae: hda-4, Histone deacetylase 4 (Q613L4)
- Caenorhabditis elegans: hda-4, Histone deacetylase 4 (O17323); hda-1, Histone deacetylase 1 (O17695); hda-2, Putative histone deacetylase 2 (Q09440); hda-6, Histone deacetylase 6 (Q20296)
- Candida albicans (strain SC5314 / ATCC MYA-2876) (Yeast): HDA1, Histone deacetylase HDA1 (Q5A960)
- Cricetulus griseus (Chinese hamster) (Cricetulus barabensis griseus): HDAC5, Histone deacetylase 5 (Q80ZH1; physiological direction left-to-right; by similarity)
- Danio rerio (Zebrafish) (Brachydanio rerio): hdac9b, Histone deacetylase 9-B (Q6PBI4); hdac8, Histone deacetylase 8 (Q7SXM0; physiological direction left-to-right; by similarity); hdac3, Histone deacetylase 3 (Q803C3; physiological direction left-to-right; by similarity)
- Dictyostelium discoideum (Social amoeba): hdaC, Type-2 histone deacetylase 2 (Q54VQ7); hdaD, Type-2 histone deacetylase 1 (Q54X15); hdaB, Histone deacetylase B (Q55BW2; physiological direction left-to-right; curator inference; PMID:19576222); hdaA, Type-1 histone deacetylase 1 (Q55FN5)
- Gallus gallus (Chicken): HDAC1, Histone deacetylase 1 (P56517; physiological direction left-to-right; by similarity); HDAC2, Histone deacetylase 2 (P56519; physiological direction left-to-right; by similarity); HDAC3, Histone deacetylase 3 (P56520; physiological direction left-to-right; by similarity); HDAC4, Histone deacetylase 4 (P83038; physiological direction left-to-right; by similarity); hdac9, Histone deacetylase 9 (Q5ZKH6)
- Macaca fascicularis (Crab-eating macaque) (Cynomolgus monkey): HDAC11, Histone deacetylase 11 (Q9GKU5)
- Oryza sativa subsp. japonica (Rice): HDAC2, Histone deacetylase 2 (Q6YV04; by similarity); HDAC3, Histone deacetylase 3 (Q7Y0Y6; by similarity); HDAC1, Histone deacetylase 1 (Q7Y0Y8; by similarity)
- Pongo abelii (Sumatran orangutan) (Pongo pygmaeus abelii): HDAC5, Histone deacetylase 5 (Q5R902; physiological direction left-to-right; by similarity); HDAC1, Histone deacetylase 1 (Q5RAG0; physiological direction left-to-right; by similarity); HDAC3, Histone deacetylase 3 (Q5RB76; physiological direction left-to-right; by similarity)
- Rattus norvegicus (Rat): Hdac8, Histone deacetylase 8 (B1WC68; physiological direction left-to-right; by similarity); Hdac1, Histone deacetylase 1 (Q4QQW4; physiological direction left-to-right; by similarity); Hdac3, Histone deacetylase 3 (Q6P6W3; physiological direction left-to-right; by similarity); Hdac7, Histone deacetylase 7 (Q99P96; by similarity); Hdac4, Histone deacetylase 4 (Q99P99; physiological direction left-to-right; by similarity)
- Strongylocentrotus purpuratus (Purple sea urchin): HDAC1, Histone deacetylase 1 (P56518)
- Tetraodon nigroviridis (Spotted green pufferfish) (Chelonodon nigroviridis): hdac3, Histone deacetylase 3 (Q4SFA0)
- Xenopus tropicalis (Western clawed frog) (Silurana tropicalis): hdac8, Histone deacetylase 8 (B1H369; physiological direction left-to-right; by similarity); hdac3, Histone deacetylase 3 (Q28DV3; physiological direction left-to-right; by similarity)
- Zea mays (Maize): Probable histone deacetylase 19 (P56521)

Literature: PMID:16883049, PMID:10490031, PMID:7980438, PMID:26221039, PMID:11473107, PMID:12429021, PMID:17632079, PMID:4855628
